Text mining of the figure suggests these Mus musculus genes: Mbd2, ac, lg

Caption: Behavioural gene programming. Maternal care elicits a signaling pathway in hippocampal neurons, leading to epigenetic reprogramming of the glucocorticoid receptor exon 17 promoter.
Paper: Epigenetics, Behaviour, and Health. Moshe Szyf, et al. Allergy Asthma Clin Immunol. 2008;4(1):37-49. PMC2869339, F9
Pathway figure: Behavioural gene programming
